Organism: Synechococcus sp. (strain JA-3-3Ab) (Cyanobacteria bacterium Yellowstone A-Prime)

Sub-pathway: 7,8-dihydroneopterin triphosphate from GTP
Step 1 of 1: GTP cyclohydrolase 1, gene folE (CYA_2792), UniProt Q2JR69, EC 3.5.4.16
  GTP + H2O = 7,8-dihydroneopterin 3'-triphosphate + formate + H(+) [RHEA:17473]
  Evidence for the pathway: by sequence model

Pathway: 7,8-dihydroneopterin triphosphate biosynthesis (cofactor biosynthesis) in Synechococcus sp. (strain JA-3-3Ab) (Cyanobacteria bacterium Yellowstone A-Prime).
